MNXR170384: intrinsic cysteine-dependent pyridinium-3,5-bisthiocarboxylic acid mononucleotide synthase

Reaction: [LarE protein]-L-cysteine + ATP + pyridinium-3-carboxylate-5-thiocarboxylate mononucleotide = [LarE protein]-dehydroalanine + diphosphate + AMP + pyridinium-3,5-bisthiocarboxylate mononucleotide
Not balanced or not checked.
Compounds:
- [LarE protein]-L-cysteine (MNXM1090800; rheaG:13982)
- ATP (MNXM3; chebi:30616), C10H12N5O13P3, charge -4, SMILES NC1=NC=NC2=C1N=CN2[C@@H]1O[C@H](COP(=O)([O-])OP(=O)([O-])OP(=O)([O-])[O-])[C@@H](O)[C@H]1O
- pyridinium-3-carboxylate-5-thiocarboxylate mononucleotide (MNXM745495; chebi:138330), C12H11NO10PS, charge -3, SMILES O=C([O-])C1=C[N+]([C@@H]2O[C@H](COP(=O)([O-])[O-])[C@@H](O)[C@H]2O)=CC(C(=O)[S-])=C1
- [LarE protein]-dehydroalanine (MNXM1090803; rheaG:13985)
- diphosphate (MNXM11; chebi:33019), HO7P2, charge -3, SMILES [H]OP(=O)([O-])OP(=O)([O-])[O-]
- AMP (MNXM728294; chebi:456215), C10H12N5O7P, charge -2, SMILES NC1=NC=NC2=C1N=CN2[C@@H]1O[C@H](COP(=O)([O-])[O-])[C@@H](O)[C@H]1O
- pyridinium-3,5-bisthiocarboxylate mononucleotide (MNXM745232; chebi:137372), C12H11NO9PS2, charge -3, SMILES O=C([S-])C1=CC(C(=O)[S-])=C[N+]([C@@H]2O[C@H](COP(=O)([O-])[O-])[C@@H](O)[C@H]2O)=C1
EC numbers: 4.4.1.37 (intrinsic cysteine-dependent pyridinium-3,5-bisthiocarboxylic acid mononucleotide synthase)

The same reaction in each source database:
- Rhea 54892: [LarE protein]-L-cysteine + pyridinium-3-carboxylate-5-thiocarboxylate mononucleotide + ATP = pyridinium-3,5-bisthiocarboxylate mononucleotide + [LarE protein]-dehydroalanine + AMP + diphosphate + H(+)
